Data on one enzyme class from the literature (BRENDA) (part 2 of 2)
Reaction: beta-nicotinate D-ribonucleotide + diphosphate + CO2 = pyridine-2,3-dicarboxylate + 5-phospho-alpha-D-ribose 1-diphosphate

Liu, H.; Woznica, K.; Catton, G.; Crawford, A.; Botting, N.; Naismith, J.H. Structural and kinetic characterization of quinolinate phosphoribosyltransferase (hQPRTase) from Homo sapiens (2007), J. Mol. Biol., 373, 755-763.
Organisms: Homo sapiens
Natural substrates and products: pyridine-2,3-dicarboxylate + 5-phospho-alpha-D-ribose 1-diphosphate => nicotinate D-ribonucleotide + diphosphate + CO2 (type II phosphoribosyltransfer followed by irreversible decarboxylation, involved in catabolism of quinolinic acid and in NAD+ de novo synthesis)
Substrates and products: no detectable activity for mutants R161Q, R138Q, K171A, K171S, K139A, K139S, 6 mM MgCl2, pH7.2, 37°C, 0.3 mM quinolinic acid, UV-based assay: 14 microgram purified enzyme, 0.1 mM 5-phospho-alpha-D-ribose 1-diphosphate, 30 min; quinolinic acid + 5-phospho-alpha-D-ribose 1-diphosphate => nicotinic acid mononucleotide + diphosphate + CO2 (6 mM MgCl2, pH7.2, 37°C, 0.3 mM quinolinic acid, HPLC-based assay: 7 microgram purified enzyme, 1 mM 5-phospho-alpha-D-ribose 1-diphosphate, 20 min, UV-based assay: 14 microgram purified enzyme, 0.1 mM 5-phospho-alpha-D-ribose 1-diphosphate, 30 min; product: HPLC-based assay: 254 nm (quantification of nicotinic acid mononucleotide and quinolinic acid), UV-based assay: 266 nm (quantification of nicotinic acid mononucleotide))
Metals and ions: Mg2+
Inhibitors (-): 5-phospho-alpha-D-ribose 1-diphosphate (substrate inhibition, mixed inhibition (competitive and non-competitive) above 0.3 mM 5-phospho-alpha-D-ribose 1-diphosphate)
KM: 0.0216 mM for quinolinic acid (+/-0.003 mM, wild-type, 0.1 mM 5-phospho-alpha-D-ribose 1-diphosphate, UV-based assay measuring nicotinic acid mononucleotide formation at 266 nm, 30 min, 37°C, affinity to quinolinic acid is independent of 5-phospho-alpha-D-ribose 1-diphosphate concentration); 0.0232 mM for 5-phospho-alpha-D-ribose 1-diphosphate (+/-0.0036 mM, wild-type, 0.3 mM quinolinic acid, UV-based assay measuring nicotinic acid mononucleotide formation at 266 nm, 30 min, 37°C, KM for 5-phospho-alpha-D-ribose 1-diphosphate increases with decreasing quinolinic acid concentration); 0.319 mM for quinolinic acid (+/-0.060 mM, mutant R161A, 0.1 mM 5-phospho-alpha-D-ribose 1-diphosphate, UV-based assay measuring nicotinic acid mononucleotide formation at 266 nm, 30 min, 37°C)
kcat: for quinolinic acid (Vmax = 0.71(+/-0.0) microM/min, mutant R161A, 0.1 mM 5-phospho-alpha-D-ribose 1-diphosphate, UV-based assay measuring nicotinic acid mononucleotide formation at 266 nm); for 5-phospho-alpha-D-ribose 1-diphosphate (Vmax = 0.93(+/-0.03) microM/min, wild-type, 0.3 mM quinolinic acid, UV-based assay measuring nicotinic acid mononucleotide formation at 266 nm, Vmax increases with increasing 5-phospho-alpha-D-ribose 1-diphosphate concentrations up to 5 mM); for quinolinic acid (Vmax = 1.19(+/-0.05) microM/min, wild-type, 0.1 mM 5-phospho-alpha-D-ribose 1-diphosphate, UV-based assay measuring nicotinic acid mononucleotide formation at 266 nm)
Specific activity: mutant R102A and R102Q, 10% remaining activity; mutant R161A, 20% remaining activity; 0.09 µmol/min/mg (wild-type, 0.1 mM 5-phospho-alpha-D-ribose 1-diphosphate, UV-based assay measuring nicotinic acid mononucleotide formation at 266 nm, 30 min, 37°C, same order of magnitude as bacterial enzymes, 100% relative activity)
Variants: K139A (inactive, K139 is part of quinolinic acid binding site); K139S (inactive, K139 is part of quinolinic acid binding site); K171A (inactive, K171 is part of quinolinic acid binding site); K171S (inactive, K171 is part of quinolinic acid binding site); R102A (10% remaining activity, R102 is part of quinolinic acid binding site, denotes from the other subunit in the canonical dimer); R102Q (10% remaining activity, R102 is part of quinolinic acid binding site, denotes from the other subunit in the canonical dimer); R138Q (inactive, R138 is part of quinolinic acid binding site); R161A (20% remaining activity, R161 is part of quinolinic acid binding site and important for substrate binding); R161Q (inactive, R161 is part of quinolinic acid binding site)
Subunits: hexamer (according to gel filtration, 3 canonical (AB) dimers (formed by two-fold rotation placing N-terminus of monomer A next to C-terminus of monomer B) related to each other by 3-fold rotation axis, hexameric D3 symmetry, active sites in close proximity at interface between monomers A and monomers B)
Crystal structure: PDB code: 2jbm (apo-hQPRTase), alpha/beta barrel fold (12 beta strands + 11 alpha helices) with N-terminal domain (residues 1-112, 279-291) and C-terminal domain (residues 113-278), similar to bacterial QPRTases (PDB: 1x1o), active site at alpha/beta open sandwich structure that faces an alpha/beta barrel of the adjacent subunit harbouring the quinolinic acid binding site (Arg102, Arg138, Arg161, Lys139, Lys171, pocket at the centre of the barrel), space group P2(1)2(1)2(1), unit-cell parameters: a = 111.5 A, b = 179.5 A, c = 194.7 A, 12 monomers in asymmetric unit arranged as 2 hexamers of D3 symmetry, sitting-drop vapour diffusion: 5 days, 20°C, 2 microlitre protein solution (10 mg/ml, pH7.5) + 2 microlitre precipitant (0.6 M potassium/sodium tartrate, 0.1 M sodium HEPES pH7.6), resolution of 2 A, phase determination using multiple wavelength anomalous diffraction on crystals of the Se-Met variant
Cloning: in pEHISTEV (pBS-hQPRT as template) for expression in Escherichia coli BL21(DE3) or mutagenesis, expression with N-terminal hexa-His tag and TEV protease cleavage site, two extra N-terminal residues (Gly, Ala) remain after removal of hexa-His tag
Purification: nickel affinity chromatography, TEV protease cleavage followed by nickel affinity chromatography, gel filtration, selenomethionine variant of hQPRTase purified in presence of 5 mM beta-mercaptoethanol

di Luccio, E.; Wilson, D.K. Comprehensive X-ray structural studies of the quinolinate phosphoribosyl transferase (BNA6) from Saccharomyces cerevisiae (2008), Biochemistry, 47, 4039-4050.
Organisms: Saccharomyces cerevisiae
Substrates and products: quinolinic acid + 5-phospho-alpha-D-ribose 1-diphosphate -> nicotinic acid mononucleotide + diphosphate + CO2
Metals and ions: Mg2+
Inhibitors (-): Phthalate
Subunits: hexamer (6 * 191000, dynamic light scattering analysis)
Molecular weight: 191000 Da (6 * 191000, dynamic light scattering analysis)
Crystal structure: apo, quinolinate-bound, 5-phospho-alpha-D-ribose 1-diphosphate-bound, and phthalate-bound forms. Crystallized at room temperature by the hanging drop vapor diffusion method. Both apo and holo crystals belong to space group R32 (alpha = 90°, beta = 90°, and gamma = 120°). One molecule per asymmetric unit except in QAPRTase holophthalate crystals where two molecules are found. The unit cell dimensions are: a = b = 154.9 A and c = 68.9 A (apo), a = b = 154.8 A and c = 68.6 A (holoquinolinate), a = b = 154.9 A and c = 70.6 A (holo-5-phospho-alpha-D-ribose 1-diphosphate), a = b = 155.5 A and c = 121.1 A (holophthalate), a = b = 154.7 A and c = 69.3 A (holophthalate-5-phospho-alpha-D-ribose 1-diphosphate)
Cloning: into plasmid pTYB12 and expressed in Escherichia coli BL21
Purification: by anion exchange chromatography

Bello, Z.; Stitt, B.; Grubmeyer, C. Interactions at the 2 and 5 positions of 5-phosphoribosyl pyrophosphate are essential in Salmonella typhimurium quinolinate phosphoribosyltransferase (2010), Biochemistry, 49, 1377-1387.
Organisms: Salmonella enterica subsp. enterica serovar Typhimurium
Substrates and products: quinolinic acid + 5-phospho-alpha-D-ribose 1-diphosphate -> nicotinic acid mononucleotide + diphosphate + CO2 (Lys153 is necessary for catalysis and important for 5-phospho-alpha-D-ribose 1-diphosphate binding, Glu214 provides a hydrogen bond necessary for catalysis but does not act as a base or electrostatically to stabilize the transition state, Lys284 is involved in 5-phospho-alpha-D-ribose 1-diphosphate binding, and Asp235 is not essential)
KM: 0.027 mM for quinolinic acid (wild-type); 0.041 mM for quinolinic acid (mutant E214Q); 0.057 mM for 5-phospho-alpha-D-ribose 1-diphosphate (wild-type); 0.12 mM for quinolinic acid (mutant E214D); 0.121 mM for quinolinic acid (mutant E214A); 0.128 mM for 5-phospho-alpha-D-ribose 1-diphosphate (mutant E214Q); 0.55 mM for 5-phospho-alpha-D-ribose 1-diphosphate (mutant E214D); 0.604 mM for 5-phospho-alpha-D-ribose 1-diphosphate (mutant E214A); 1.031 mM for quinolinic acid (mutant D235A); 1.138 mM for 5-phospho-alpha-D-ribose 1-diphosphate (mutant D235A); 1.463 mM for quinolinic acid (mutant K284A); 4.12 mM for 5-phospho-alpha-D-ribose 1-diphosphate (mutant K284A)
kcat: 0.00024 s-1 for quinolinic acid (mutant E214A); 0.00025 s-1 for quinolinic acid (mutant E214D); 0.033 s-1 for quinolinic acid (mutant K284A); 0.5 s-1 for quinolinic acid (mutant E214Q); 1 s-1 for quinolinic acid (wild-type); 1.6 s-1 for quinolinic acid (mutant D235A)
kcat/KM: 0.00004 mM-1 s-1 for 5-phospho-alpha-D-ribose 1-diphosphate (mutant E214A); 0.000049 mM-1 s-1 for 5-phospho-alpha-D-ribose 1-diphosphate (mutant E214D); 0.0007 mM-1 s-1 for 5-phospho-alpha-D-ribose 1-diphosphate (mutant K284A); 0.0019 mM-1 s-1 for quinolinic acid (mutant E214A); 0.0019 mM-1 s-1 for quinolinic acid (mutant E214D); 0.023 mM-1 s-1 for quinolinic acid (mutant K284A); 3.9 mM-1 s-1 for 5-phospho-alpha-D-ribose 1-diphosphate (mutant E214Q); 12 mM-1 s-1 for 5-phospho-alpha-D-ribose 1-diphosphate (mutant D235A); 12 mM-1 s-1 for quinolinic acid (mutant E214Q); 18 mM-1 s-1 for 5-phospho-alpha-D-ribose 1-diphosphate (wild-type); 37 mM-1 s-1 for quinolinic acid (wild-type); 52 mM-1 s-1 for quinolinic acid (mutant D235A)
Variants: D235A (does not affect ligand binding or catalysis, KD value for quinolinic acid is similar to wild-type, increases KD value for 5-phospho-alpha-D-ribose 1-diphosphate by 2fold); E214A (increases KD value for quinolinic acid by 2fold and for 5-phospho-alpha-D-ribose 1-diphosphate by 15fold, causes at least a 4000fold reduction in kcat. Presence of benzene-1,2-dicarboxylic acid results in 3.4fold tightening of 5-phospho-alpha-D-ribose 1-diphosphate binding); E214D (KD value for quinolinic acid is similar to wild-type, increases KD value for 5-phospho-alpha-D-ribose 1-diphosphate by 10fold. Presence of benzene-1,2-dicarboxylic acid results in 6fold tightening of 5-phospho-alpha-D-ribose 1-diphosphate binding); E214Q (increases KD value for quinolinic acid by 2fold and for 5-phospho-alpha-D-ribose 1-diphosphate by 2fold, has only modest effects on ligand binding and catalysis, wild-type-like pH profile. Presence of benzene-1,2-dicarboxylic acid results in 2fold tightening of 5-phospho-alpha-D-ribose 1-diphosphate binding); K153A (inactive enzyme, kcat value decreases by more than 4000fold, is able to bind quinolinic acid with a KD value 2fold higher than that of wild-type); K284A (KD value for quinolinic acid is similar to wild-type, decreases kcat by 30fold and increases Km and KD values for 5-phospho-alpha-D-ribose 1-diphosphate by 80fold and at least 20fold, respectively)
Subunits: dimer (wild-type and mutants, gel filtration)
Cloning: nadC coding sequence cloned into the pRSETC expression vector, overexpressed in Escherichia coli nadC-deleted host strain ZB100
Purification: mutants purified to homogeneity in 250 mg yield from a 6 liter culture, by gel filtration

Bello, Z.; Grubmeyer, C. Roles for cationic residues at the quinolinic acid binding site of quinolinate phosphoribosyltransferase (2010), Biochemistry, 49, 1388-1395.
Organisms: Salmonella enterica subsp. enterica serovar Typhimurium
Substrates and products: nicotinate + 5-phospho-alpha-D-ribose 1-diphosphate + ATP + H2O -> beta-nicotinate D-ribonucleotide + diphosphate + ADP + phosphate; quinolinic acid + 5-phospho-alpha-D-ribose 1-diphosphate -> nicotinic acid mononucleotide + diphosphate + CO2 (Arg175 is essential for catalysis, critical role for Lys185 in the chemistry of the QAPRTase intermediate, interfacial role for Arg118 during catalysis)
KM: 0.027 mM for quinolinic acid (wild-type, at 25°C); 0.057 mM for 5-phospho-alpha-D-ribose 1-diphosphate (wild-type, at 25°C); 0.067 mM for quinolinic acid (mutant H188A, at 25°C); 0.136 mM for quinolinic acid (mutant R118A, at 25°C); 0.151 mM for nicotinic acid (mutant K185A, at 25°C); 0.278 mM for quinolinic acid (mutant R152A, at 25°C); 0.547 mM for 5-phospho-alpha-D-ribose 1-diphosphate (mutant H188A, at 25°C); 0.832 mM for 5-phospho-alpha-D-ribose 1-diphosphate (mutant R152A, at 25°C); 1.478 mM for quinolinic acid (mutant K185A, at 25°C); 2.181 mM for 5-phospho-alpha-D-ribose 1-diphosphate (mutant K185A, at 25°C); 3.138 mM for 5-phospho-alpha-D-ribose 1-diphosphate (mutant R118A, at 25°C)
kcat: 0.00024 s-1 for quinolinic acid (mutant R118A, at 25°C); 0.0016 s-1 for quinolinic acid (mutant K185A, at 25°C); 0.03 s-1 for quinolinic acid (mutant R152A, at 25°C); 0.048 s-1 for nicotinic acid (mutant K185A, at 25°C); 1 s-1 for quinolinic acid (mutant H188A, at 25°C); 1 s-1 for quinolinic acid (wild-type, at 25°C)
kcat/KM: 0.000064 mM-1 s-1 for 5-phospho-alpha-D-ribose 1-diphosphate (mutant R118A, at 25°C); 0.00073 mM-1 s-1 for 5-phospho-alpha-D-ribose 1-diphosphate (mutant K185A, at 25°C); 0.0011 mM-1 s-1 for quinolinic acid (mutant K185A, at 25°C); 0.0015 mM-1 s-1 for quinolinic acid (mutant R118A, at 25°C); 0.035 mM-1 s-1 for 5-phospho-alpha-D-ribose 1-diphosphate (mutant R152A, at 25°C); 0.1 mM-1 s-1 for quinolinic acid (mutant R152A, at 25°C); 0.32 mM-1 s-1 for nicotinic acid (mutant K185A, at 25°C); 1.8 mM-1 s-1 for 5-phospho-alpha-D-ribose 1-diphosphate (mutant H188A, at 25°C); 16 mM-1 s-1 for quinolinic acid (mutant H188A, at 25°C); 18 mM-1 s-1 for 5-phospho-alpha-D-ribose 1-diphosphate (wild-type, at 25°C); 37 mM-1 s-1 for quinolinic acid (wild-type, at 25°C)
Specific activity: 0.0006 µmol/min/mg (wild-type with nicotinic acid at 1 mM and 2 mM 5-phospho-alpha-D-ribose 1-diphosphate); 0.07 µmol/min/mg (mutant R152A with nicotinic acid at 1 mM and 2 mM 5-phospho-alpha-D-ribose 1-diphosphate); 0.1 µmol/min/mg (mutant R152A with quinolinic acid at 1 mM and 2 mM 5-phospho-alpha-D-ribose 1-diphosphate); 1.2 µmol/min/mg (wild-type with quinolinic acid at 1 mM and 2 mM 5-phospho-alpha-D-ribose 1-diphosphate)
Function: physiological function (overexpression and purification of the mutant enzymes produce 200-250 mg of protein/6 liter of culture similar to that of the wild-type enzyme)
Variants: K185A (kcat value is reduced by 625fold, and binding affinity of quinolinic acid and 5-phospho-alpha-D-ribose 1-diphosphate to the enzyme decreases. Displays 83fold increase in activity toward the normally inactive quinolinic acid analogue, nicotinic acid. Displays a 300fold higher kcat/Km for nicotinic acid over the natural substrate quinolinic acid); mutants can use 6-aminonicotinic acid as substrate, whereas 2,4-pyridinedicarboxylic acid, 2,5-pyridinedicarboxylic acid, 2,6-pyridinedicarboxylic acid, 3,4-pyridinedicarboxylic acid, 3,5-pyridinedicarboxylic acid, nicotinamide and pyridine-4-carboxylic acid are not utilized by the mutant enzymes; R118A (results in 5000fold decrease in kcat value and a decrease in the binding affinity of quinolinic acid and 5-phospho-alpha-D-ribose 1-diphosphate to mutant R152A. Equimolar mixtures of mutant R118A with inactive or virtually inactive mutants produce approximately 50% of the enzymatic activity of wild-type); R152A (kcat value is reduced by 33fold, and binding affinity of quinolinic acid and 5-phospho-alpha-D-ribose 1-diphosphate to the enzyme decreases. Displays 116fold increase in activity toward the normally inactive quinolinic acid analogue, nicotinic acid); R175A (no activity)
Cloning: nadC coding sequence cloned into the pRSETC expression vector, overexpressed in Escherichia coli nadC-deleted host strain ZB100
Purification: mutants purified by gel filtration, to homogeneity

Kang, G.B.; Kim, M.K.; Youn, H.S.; An, J.Y.; Lee, J.G.; Park, K.R.; Lee, S.H.; Kim, Y.; Fukuoka, S.; Eom, S.H. Crystallization and preliminary X-ray crystallographic analysis of human quinolinate phosphoribosyltransferase (2011), Acta Crystallogr. Sect. F, 67, 38-40.
Organisms: Homo sapiens
Subunits: homohexamer (gel filtration)
Crystal structure: hanging-drop vapour-diffusion method, PEG MME 2K
Cloning: His-tagged protein expressed in Escherichia coli C41 (DE3)
Purification: immobilized metal ion affinity chromatography (Ni2+), gel filtration

Youn, H.S.; Kim, M.K.; Kang, G.B.; Kim, T.G.; An, J.Y.; Lee, J.G.; Park, K.R.; Lee, Y.; Fukuoka, S.; Eom, S.H. Crystallization and preliminary X-ray crystallographic analysis of quinolinate phosphoribosyltransferase from porcine kidney in complex with nicotinate mononucleotide (2012), Acta Crystallogr. Sect. F, 68, 1488-1490.
Organisms: Sus scrofa
Source tissue: kidney
Subunits: homohexamer (gel filtration)
Crystal structure: hanging-drop vapour-diffusion method, PEG 8000
Purification: from porcine kidney, ammonium sulfate fractionation, ion exchange chromatography (DEAE), gel filtration

Ishidoh, K.; Kamemura, N.; Imagawa, T.; Oda, M.; Sakurai, J.; Katunuma, N. Quinolinate phosphoribosyl transferase, a key enzyme in de novo NAD(+) synthesis, suppresses spontaneous cell death by inhibiting overproduction of active-caspase-3 (2010), Biochim. Biophys. Acta, 1803, 527-533.
Organisms: Homo sapiens
Function: physiological function (interacts with active-caspase-3, depletion of quinolinate phosphoribosyltransferase protein increases intracellular caspase-3 activity, quinolinate phosphoribosyltransferase-depleted cells are highly sensitive to spontaneous cell death, quinolinate phosphoribosyltransferase protein prevents spontaneous cell death through inhibition of overproduction of active-caspase-3, identified as a caspase-3 binding protein, not a substrate for caspase-3)
Cloning: expressed in Escherichia coli BL21(DE3)-RIPL Codon Plus
Purification: ammonium sulfate precipitation, dye ligand chromatography (Blue-Sepharose), ion exchange chromatography

Ryan, S.M.; Cane, K.A.; DeBoer, K.D.; Sinclair, S.J.; Brimblecombe, R.; Hamill, J.D. Structure and expression of the quinolinate phosphoribosyltransferase (QPT) gene family in Nicotiana (2012), Plant Sci., 188-189, 102-110.
Organisms: Nicotiana tabacum
Source tissue: root
Cloning: expressed in Escherichia coli TH265 (nadC mutant)(complementation approach)

Sorci, L.; Blaby,I.K.; Rodionova, I.A.; De Ingeniis, J.; Tkachenko, S.; de Crécy-Lagard, V.; Osterman, A.L. uinolinate salvage and insights for targeting NAD biosynthesis in group A streptococci (2013), J. Bacteriol., 195, 726-732.
Organisms: Streptococcus pyogenes, Streptococcus pyogenes ATCC BAA-946
Natural substrates and products: pyridine-2,3-dicarboxylate + 5-phospho-alpha-D-ribose 1-diphosphate -> nicotinate D-ribonucleotide + diphosphate + CO2 [Streptococcus pyogenes, Streptococcus pyogenes ATCC BAA-946]
KM: 0.01 mM for pyridine-2,3-dicarboxylate (37°C, pH 7.5) [Streptococcus pyogenes]
kcat: 6 s-1 for pyridine-2,3-dicarboxylate (37°C, pH 7.5) [Streptococcus pyogenes]
Molecular weight: 31700 Da (calculated from amino acid sequence) [Streptococcus pyogenes]

Youn, H.S.; Kim, M.K.; Kang, G.B.; Kim, T.G.; Lee, J.G.; An, J.Y.; Park, K.R.; Lee, Y.; Kang, J.Y.; Song, H.E.; Park, I.; Cho, C.; Fukuoka, S.; Eom, S.H. Crystal structure of Sus scrofa quinolinate phosphoribosyltransferase in complex with nicotinate mononucleotide (2013), PLoS ONE, 8, e62027.
Organisms: Sus scrofa
Natural substrates and products: beta-nicotinate D-ribonucleotide + diphosphate + CO2 -> pyridine-2,3-dicarboxylate + 5-phospho-alpha-D-ribose 1-diphosphate
Source tissue: kidney
Subunits: hexamer (6 * 33000, X-ray crystallography)
Molecular weight: 33000 Da (6 * 33000, X-ray crystallography)
Crystal structure: in complex with nicotinate mononucleotide, hanging drop vapor diffusion method, using 100 mM Tris-HCl, pH 8.0, 16-24% (w/v) PEG 8000, 150-200 mM ammonium acetate
Purification: ammonium sulfate precipitation and DEAE-Sephadex A-50 gel filtration

Kim, H.; Shibayama, K.; Rimbara, E.; Mori, S. Biochemical characterization of quinolinic acid phosphoribosyltransferase from Mycobacterium tuberculosis H37Rv and inhibition of its activity by pyrazinamide (2014), PLoS ONE, 9, e100062.
Organisms: Mycobacterium tuberculosis, Mycobacterium tuberculosis H37Rv
Natural substrates and products: quinolinic acid + 5-phospho-alpha-D-ribose 1-diphosphate -> nicotinic acid mononucleotide + diphosphate + CO2 [Mycobacterium tuberculosis, Mycobacterium tuberculosis H37Rv]
Metals and ions: Co2+ (12% activity in the presence of Mn2+ compared to Mg2+) [Mycobacterium tuberculosis]; Fe2+ (6% activity in the presence of Mn2+ compared to Mg2+) [Mycobacterium tuberculosis]; Mg2+ (the enzyme requires bivalent metal ions and its activity is highest in the presence of Mg2+) [Mycobacterium tuberculosis]; Mn2+ (27% activity in the presence of Mn2+ compared to Mg2+) [Mycobacterium tuberculosis]; not stimulated by Ca2+, Zn2+, and Cu2+ [Mycobacterium tuberculosis]
Inhibitors (-): Pyrazinamide [Mycobacterium tuberculosis]; pyrazinoic acid [Mycobacterium tuberculosis]
IC50: 0.38 mM for Pyrazinamide (at pH 7.2 and 37°C) [Mycobacterium tuberculosis]; 1.37 mM for Pyrazinamide (at pH 6.2 and 37°C) [Mycobacterium tuberculosis]; 3.45 mM for pyrazinoic acid (at pH 7.2 and 37°C) [Mycobacterium tuberculosis]; 20 mM for pyrazinoic acid (IC50 above 20 mM, at pH 6.2 and 37°C) [Mycobacterium tuberculosis]
KM: 0.08 mM for quinolinic acid (at pH 7.2 and 37°C) [Mycobacterium tuberculosis]; 0.39 mM for 5-phospho-alpha-D-ribose 1-diphosphate (at pH 7.2 and 37°C) [Mycobacterium tuberculosis]
kcat: 0.12 s-1 for quinolinic acid (at pH 7.2 and 37°C) [Mycobacterium tuberculosis]; 0.14 s-1 for 5-phospho-alpha-D-ribose 1-diphosphate (at pH 7.2 and 37°C) [Mycobacterium tuberculosis]
Specific activity: 0.2 µmol/min/mg (cell extract, at pH 7.2 and 37°C) [Mycobacterium tuberculosis]; 1.2 µmol/min/mg (after 6.4fold purification, at pH 7.2 and 37°C) [Mycobacterium tuberculosis]
Variants: H175A (inactive) [Mycobacterium tuberculosis]; K172A (inactive) [Mycobacterium tuberculosis]; R105A (inactive) [Mycobacterium tuberculosis]; R139A (inactive) [Mycobacterium tuberculosis]; R162A (inactive) [Mycobacterium tuberculosis]
Molecular weight: 58000 Da (gel filtration) [Mycobacterium tuberculosis]
pH optimum: 9.2 [Mycobacterium tuberculosis]
pH range: 5.2-11 (activity cannot be detected at pH values below 5.2 and above 11.0) [Mycobacterium tuberculosis]
Temperature optimum: 60 °C [Mycobacterium tuberculosis]
Cloning: expressed in Escherichia coli BL21(DE3) cells [Mycobacterium tuberculosis]
Purification: HisTrap column chromatography and Superdex 200 gel filtration [Mycobacterium tuberculosis]

Malik, S.S.; Patterson, D.N.; Ncube, Z.; Toth, E.A. The crystal structure of human quinolinic acid phosphoribosyltransferase in complex with its inhibitor phthalic acid (2014), Proteins, 82, 405-414.
Organisms: Homo sapiens
Natural substrates and products: quinolinic acid + 5-phospho-alpha-D-ribose 1-diphosphate -> nicotinic acid mononucleotide + diphosphate + CO2
Inhibitors (-): Phthalic acid
Subunits: hexamer (x-ray crystallography)
Crystal structure: apoenzyme and in complex with phthalic acid, sitting drop vapor diffusion method, using 50 mM MES pH 6.5, 0.1 M NaH2PO4, 0.1 M K H2PO4, and 1.6-2.1 M NaCl
Cloning: expressed in Escherichia coli BL21(DE3) cells
Purification: nickel Sepharose column chromatography and Superdex 200 gel filtration

Youn, H.S.; Kim, T.G.; Kim, M.K.; Kang, G.B.; Kang, J.Y.; Lee, J.G.; An, J.Y.; Park, K.R.; Lee, Y.; Im, Y.J.; Lee, J.H.; Eom, S.H. Structural insights into the quaternary catalytic mechanism of hexameric human quinolinate phosphoribosyltransferase, a key enzyme in de novo NAD biosynthesis (2016), Sci. Rep., 6, 19681.
Organisms: Homo sapiens
Natural substrates and products: quinolinic acid + 5-phospho-alpha-D-ribose 1-diphosphate -> nicotinic acid mononucleotide + diphosphate + CO2
Function: physiological function (the enzyme is essential for maintaining the homeostasis of quinolinic acid in the brain)
Variants: R161A (the mutation abolishes substrate binding and enzyme activity with a 20% capacity of wild type enzyme)
Subunits: hexamer (x-ray crystallography)
Thermal stability: 83.6 °C (melting temperature)
Crystal structure: apoenzyme and in complex with quinolinic acid or nicotinic acid mononucleotide, hanging drop vapor diffusion method, using

Ullmark, T.; Montano, G.; Jaervstrat, L.; Jernmark Nilsson, H.; Hakansson, E.; Drott, K.; Nilsson, B.; Vidovic, K.; Gullberg, U. Anti-apoptotic quinolinate phosphoribosyltransferase (QPRT) is a target gene of Wilms tumor gene 1 (WT1) protein in leukemic cells (2017), Biochem. Biophys. Res. Commun., 482, 802-807 .
Organisms: Homo sapiens
Natural substrates and products: phosphoribosyl diphosphate + quinolinic acid <=> nicotinate mononucleotide + diphosphate + CO2
Function: metabolism (key enzyme in the de novo nicotinamide adenine dinucleotide synthesis pathway); physiological function (the enzyme with anti-apoptotic properties is a direct target gene of Wilms' tumor gene 1 in leukemic cells. Enzyme overexpression in K-562 leukemic cells increases resistance to imatinib)
Expression: up-regulated (overexpression of Wilms' tumor gene 1 in hematopoietic progenitor cells and cell lines results in an increase of enzyme expression)
Source tissue: K-562 cell; leukemia cell; myeloid leukemia cell
Subunits: x * 35000, SDS-PAGE

Booth, W.T.; Morris, T.L.; Mysona, D.P.; Shah, M.J.; Taylor, L.K.; Karlin, T.W.; Clary, K.; Majorek, K.A.; Offermann, L.R.; Chruszcz, M. Streptococcus pyogenes quinolinate-salvage pathway-structural and functional studies of quinolinate phosphoribosyl transferase and NH3 -dependent NAD+ synthetase (2017), FEBS J., 284, 2425-2441 .
Organisms: Streptococcus pyogenes serotype M4, Streptococcus pyogenes serotype M4 MGAS 10750
Natural substrates and products: phosphoribosyl diphosphate + quinolinic acid <=> nicotinate mononucleotide + diphosphate + CO2 [Streptococcus pyogenes serotype M4, Streptococcus pyogenes serotype M4 MGAS 10750]
Metals and ions: Mg2+ (required for activity, 6 mM used in assay conditions) [Streptococcus pyogenes serotype M4]
Subunits: hexamer [Streptococcus pyogenes serotype M4]
Molecular weight: 204000 Da (gel filtration) [Streptococcus pyogenes serotype M4]; 212300 Da (dynamic light scattering) [Streptococcus pyogenes serotype M4]
Crystal structure: hanging or sitting drop vapor diffusion method, using 0.48 M ammonium sulfate, 25% (w/v) PEG 6000 and 0.1 M bis-Tris (pH 6.5) [Streptococcus pyogenes serotype M4]
Cloning: expressed in Escherichia coli BL21(DE3) cells [Streptococcus pyogenes serotype M4]
Purification: Ni-NTA resin column chromatography and Superdex 200 gel filtration [Streptococcus pyogenes serotype M4]

Khan, S.; Pandey, S.S.; Jyotshna, S.S.; Shanker, K.; Khan, F.; Rahman, L.U. Cloning and functional characterization of quinolinic acid phosphoribosyl transferase (QPT) gene of Nicotiana tabacum (2017), Physiol. Plant., 160, 253-265 .
Organisms: Nicotiana tabacum
Natural substrates and products: phosphoribosyl diphosphate + quinolinic acid <=> nicotinate mononucleotide + diphosphate + CO2
Function: physiological function (the enzyme is involved in the biosynthetic pathway of the alkaloids nicotine and anabasine and also affects plant growth and development)
Source tissue: hairy root

Wang, Z.; Gao, Y.; Zhang, C.; Hu, H.; Guo, D.; Xu, Y.; Xu, Q.; Zhang, W.; Deng, S.; Lv, P.; Yang, Y.; Ding, Y.; Li, Q.; Weng, C.; Chen, X.; Gong, S.; Chen, H.; Niu, J.; Tang, H. Quinolinate phosphoribosyltransferase is an antiviral host factor against hepatitis C virus infection (2017), Sci. Rep., 7, 5876 .
Organisms: Homo sapiens
Natural substrates and products: pyridine-2,3-dicarboxylate + 5-phospho-alpha-D-ribose 1-diphosphate -> beta-nicotinate D-ribonucleotide + diphosphate + CO2
Activators (+): Clofibrate
Function: physiological function (the enzyme inhibits hepatitis C virus replication via reduction of cellular lipogenesis)
Expression: down-regulated (the enzyme is significantly reduced in livers of patients with persistent hepatitis C virus infection)
Source tissue: hepatocyte; Huh-7.5.1 cell
Subunits: x * 35000, SDS-PAGE

Singh, P.; Prasad, R.; Tewari, R.; Jaidi, M.; Kumar, S.; Rout, P.K.; Rahman, L.U. Silencing of quinolinic acid phosphoribosyl transferase (QPT) gene for enhanced production of scopolamine in hairy root culture of Duboisia leichhardtii (2018), Sci. Rep., 8, 13939 .
Organisms: Duboisia leichhardtii
Natural substrates and products: phosphoribosyl diphosphate + quinolinic acid <=> nicotinate mononucleotide + diphosphate + CO2
Source tissue: hairy root

Enzyme: EC 2.4.2.19: nicotinate-nucleotide diphosphorylase (carboxylating).
Liu 2007, Protein: QPRT (Q15274)
Liu 2007, Names used: hQPRTase (human QPRTase); QPRTase; quinolinate phosphoribosyltransferase
di Luccio 2008, Protein: BNA6 (P43619)
di Luccio 2008, Names used: BNA6; QAPRTase; quinolinate phosphoribosyl transferase
Bello 2010a, Names used: NadC; QAPRTase; quinolinate phosphoribosyltransferase
Bello 2010b, Names used: NadC; QAPRTase; quinolinate phosphoribosyltransferase
Kang 2011, Names used: QPRTase; quinolinate phosphoribosyltransferase
Youn 2012, Names used: QAPRTase; quinolinate phosphoribosyltransferase
Ishidoh 2010, Protein: QPRT (Q15274)
Ishidoh 2010, Names used: quinolinate phosphoribosyltransferase
Ryan 2012, Protein: QPT2a (Q0WX54), QPT1a (Q0WX55)
Ryan 2012, Names used: QPT1; QPT2; quinolinate phosphoribosyltransferase 1; quinolinate phosphoribosyltransferase 2
Sorci 2013, Protein: Q5XBL7 (serotype M6) [Streptococcus pyogenes, Streptococcus pyogenes ATCC BAA-946]
Sorci 2013, Names used: M6_Spy1061 (locus name) [Streptococcus pyogenes]; sp.NadC [Streptococcus pyogenes]
Youn 2013, Protein: QPRT (M1KCW7)
Youn 2013, Names used: QAPRTase; quinolinate phosphoribosyltransferase
Kim 2014, Protein: nadC (P9WJJ7) [Mycobacterium tuberculosis, Mycobacterium tuberculosis H37Rv]
Kim 2014, Names used: NadC [Mycobacterium tuberculosis]; QAPRTase [Mycobacterium tuberculosis]; quinolinic acid phosphoribosyltransferase [Mycobacterium tuberculosis]
Malik 2014, Protein: QPRT (Q15274)
Malik 2014, Names used: QPRT; quinolinic acid phosphoribosyltransferase
Youn 2016, Protein: QPRT (Q15274)
Youn 2016, Names used: QPRT; quinolinate phosphoribosyltransferase
Ullmark 2017, Protein: QPRT (Q15274)
Ullmark 2017, Names used: QPRT; quinolinate phosphoribosyltransferase
Booth 2017, Protein: Q1J647 [Streptococcus pyogenes serotype M4, Streptococcus pyogenes serotype M4 MGAS 10750]
Booth 2017, Names used: quinolinate phosphoribosyl transferase [Streptococcus pyogenes serotype M4]; quinolinate phosphoribosyltansferase [Streptococcus pyogenes serotype M4]; spNadC [Streptococcus pyogenes serotype M4]
Khan 2017, Protein: cultivar Xanthi
Khan 2017, Names used: QPT; quinolinate phosphoribosyl transferase; quinolinic acid phosphoribosyl transferase
Wang 2017, Protein: QPRT (Q15274)
Wang 2017, Names used: QPRT; quinolinate phosphoribosyltransferase
Singh 2018, Names used: QPT; quinolinate phosphoribosyl transferase; quinolinic acid phosphoribosyl transferase